Organism: Homo sapiens

Regulation collected from pathway and interaction resources:
TBP (TATA-box-binding protein) acts on [this gene product] [BioGRID, HINT, HPRD, IntAct, PhosphoSite, SPIKE, Wang; PMID 11278496, 2247058, 11509574, 12972251, 27007846, 27193682, 29111974, 30442764, 31110295, 33707221, 33795473, 33902107, 33961781, 35271311, 36201575, 36424526, 37148879, 38127763, 38604172, 7724559, 7958900, 9603936, 8006019, 16713569]
CSNK2A2 (Casein kinase II subunit alpha') activates [this gene product] [HPRD, HPRD-phos, NetworKIN, PhosphoPoint, PhosphoSite, SIGNOR, iPTMnet, phosphoELM; PMID 11278496, 18452278, 17570479]
TAF1 (Transcription initiation factor TFIID subunit 1) activates [this gene product] [HPRD, HPRD-phos, PhosphoPoint, PhosphoSite, SIGNOR, Wang, dbPTM, iPTMnet, phosphoELM; PMID 11278496, 18452278, 17081983]
CSNK2A1 (Casein kinase II subunit alpha) activates [this gene product] [HPRD, HPRD-phos, PhosphoPoint, PhosphoSite, SIGNOR, iPTMnet, phosphoELM; PMID 11278496, 18452278]
TASP1 (Threonine aspartase 1) activates [this gene product] [HPRD, HPRD-phos, Wang; PMID 16537915]
Signalling regulators without a cited paper, each activates [this gene product]: ACTB, ARID1A, NF1, SMARCA4, SMARCB1, SMARCC1, SMARCC2, SMARCD1, SMARCE1, TP53 [Wang]
FOXP3 (Forkhead box protein P3) regulates transcription of [this gene product] [HTRIdb; PMID 20554955]
STAT6 (Signal transducer and activator of transcription 6) regulates transcription of [this gene product] [PAZAR; PMID 21828071]
Cleavage at Asp235 by TASP1 [HPRD; PMID 16537915]
Phosphorylation at Ser241 by TAF1 [HPRD, KEA; PMID 11278496]; CSNK2A2 [HPRD, KEA; PMID 11278496]; CSNK2A1 [HPRD, KEA; PMID 11278496]; TBP [KEA; PMID 11278496]
Phosphorylation at Ser242 by TAF1 [HPRD, KEA; PMID 11278496]; CSNK2A2 [HPRD, KEA; PMID 11278496]; CSNK2A1 [HPRD, KEA; PMID 11278496]; TBP [KEA; PMID 11278496]
Cleavage at Asp274 by TASP1 [HPRD; PMID 16537915]
Phosphorylation at Ser277 by TAF1 [HPRD, KEA; PMID 11278496, 18452278]; CSNK2A2 [HPRD, KEA; PMID 11278496, 18452278]; CSNK2A1 [HPRD, KEA; PMID 11278496, 18452278]; TBP [KEA; PMID 11278496]
Phosphorylation at Ser280 by TAF1 [HPRD, KEA, PhosphoSite, SIGNOR, dbPTM, phosphoELM; PMID 11278496]; CSNK2A2 [HPRD, KEA, PhosphoSite, SIGNOR, phosphoELM; PMID 11278496]; CSNK2A1 [HPRD, KEA, PhosphoSite, SIGNOR, phosphoELM; PMID 11278496]; TBP [KEA; PMID 11278496]
Phosphorylation at Ser281 by CSNK2A2 [HPRD, KEA, PhosphoSite, SIGNOR, phosphoELM; PMID 11278496, 17570479]; TAF1 [HPRD, KEA, PhosphoSite, SIGNOR, dbPTM, phosphoELM; PMID 11278496]; CSNK2A1 [HPRD, KEA, PhosphoSite, SIGNOR, phosphoELM; PMID 11278496]; TBP [KEA; PMID 11278496]
Phosphorylation at Ser282 by TAF1 [HPRD, KEA; PMID 11278496, 18452278]; CSNK2A2 [HPRD, KEA; PMID 11278496, 18452278]; CSNK2A1 [HPRD, KEA; PMID 11278496, 18452278]; TBP [KEA; PMID 11278496]
Phosphorylation at Ser316 by TAF1 [HPRD, KEA, PhosphoSite, SIGNOR, dbPTM, phosphoELM; PMID 11278496, 18452278, 17081983]; CSNK2A2 [HPRD, KEA, PhosphoSite, SIGNOR, phosphoELM; PMID 11278496, 18452278, 17570479]; CSNK2A1 [HPRD, KEA, PhosphoSite, SIGNOR, phosphoELM; PMID 11278496, 18452278]; TBP [KEA; PMID 11278496]
Phosphorylation at Ser321 by TAF1 [HPRD, KEA, PhosphoSite, SIGNOR, dbPTM, phosphoELM; PMID 11278496, 18452278, 17081983]; CSNK2A2 [HPRD, KEA, PhosphoSite, SIGNOR, phosphoELM; PMID 11278496, 18452278]; CSNK2A1 [HPRD, KEA, PhosphoSite, SIGNOR, phosphoELM; PMID 11278496, 18452278]; TBP [KEA; PMID 11278496]
Binding partners, no direction known: CREB1 [SPIKE; PMID 20936779]; GTF2A2 [HINT, HPRD, HuRI, IntAct, SPIKE, Wang; PMID 12972251, 27007846, 27193682, 30442764, 31110295, 33707221, 33795473, 33902107, 33961781, 36201575, 36424526, 37148879, 38127763, 38604172, 7724559, 8626665, 7958900, 25416956, 31515488, 32296183]; GTF2E1 [HPRD, Wang; PMID 11509574]; GTF2E2 [BioGRID, HINT, HPRD, Wang; PMID 9618479, 11509574]; GTF2F1 [HPRD, Wang; PMID 11509574]; TAF12 [HINT, Wang; PMID 30442764, 33795473]; TAF4 [HINT, HPRD, Wang; PMID 33795473, 36201575, 11564872]; TAF5 [HINT, Wang; PMID 33795473]; TAF9 [HINT, Wang; PMID 33795473]; TBPL1 [BioGRID, HINT, HPRD, HuRI, IntAct, SPIKE; PMID 10570139, 17353931, 24835508, 33961781, 32296183]

Intercellular roles and location: intracellular

Target: GTF2A1
Identifier: P52655
Protein name: Transcription initiation factor IIA subunit 1